Organism: Stachybotrys chlorohalonatus (strain IBT 40285)

Member: Core atranone cluster (CAC) protein 1, gene ATR1, UniProt A0A084R1N2
  Function: Part of the core atranone cluster (CAC) which products are predicted to catalyze most or all steps of mycotoxin atranone synthesis, starting from geranylgeranyl pyrophosphate (GGPP) (PubMed:25015739). The initial cyclization of GGPP to dolabellane is probably performed by the terpene cyclase ATR13 (PubMed:25015739). The Baeyer-Villiger oxidation near the end of the atranone synthesis, which converts atranones D and E to atranones F and G is predicted to be catalyzed by the monooxygenase ATR8 (PubMed:25015739). Of the CAC's other predicted gene products, the reducing PKS ATR6 might synthesize a polyketide chain (PubMed:25015739). This polyketide is probably transferred onto the atranone backbone by the polyketide transferase ATR5 (By similarity). Other predicted CAC products include 4 oxygenases (ATR2, ATR3, ATR4, and ATR14), 3 short-chain reductases (ATR7, ATR9, and ATR10), and a methyltransferase (ATR12) (PubMed:25015739). These may all be involved in the various steps of atranone biosynthesis, although their specific roles must await experimental determination (PubMed:25015739).
  Evidence for the pathway: curator inference (PMID:25015739)
Member: Short-chain dehydrogenase/reductase ATR10, gene ATR10, UniProt A0A084R1I4, EC 1.-.-.-
  Function: Short-chain dehydrogenase/reductase; part of the core atranone cluster (CAC) which products are predicted to catalyze most or all steps of mycotoxin atranone synthesis, starting from geranylgeranyl pyrophosphate (GGPP) (PubMed:25015739). The initial cyclization of GGPP to dolabellane is probably performed by the terpene cyclase ATR13 (PubMed:25015739). The Baeyer-Villiger oxidation near the end of the atranone synthesis, which converts atranones D and E to atranones F and G is predicted to be catalyzed by the monooxygenase ATR8 (PubMed:25015739). Of the CAC's other predicted gene products, the reducing PKS ATR6 might synthesize a polyketide chain (PubMed:25015739). This polyketide is probably transferred onto the atranone backbone by the polyketide transferase ATR5 (By similarity). Other predicted CAC products include 4 oxygenases (ATR2, ATR3, ATR4, and ATR14), 3 short-chain reductases (ATR7, ATR9, and ATR10), and a methyltransferase (ATR12) (PubMed:25015739). These may all be involved in the various steps of atranone biosynthesis, although their specific roles must await experimental determination (PubMed:25015739).
  Evidence for the pathway: curator inference (PMID:25015739)
Member: Core atranone cluster (CAC) protein 11, gene ATR11, UniProt A0A084R1N8
  Function: Part of the core atranone cluster (CAC) which products are predicted to catalyze most or all steps of mycotoxin atranone synthesis, starting from geranylgeranyl pyrophosphate (GGPP) (PubMed:25015739). The initial cyclization of GGPP to dolabellane is probably performed by the terpene cyclase ATR13 (PubMed:25015739). The Baeyer-Villiger oxidation near the end of the atranone synthesis, which converts atranones D and E to atranones F and G is predicted to be catalyzed by the monooxygenase ATR8 (PubMed:25015739). Of the CAC's other predicted gene products, the reducing PKS ATR6 might synthesize a polyketide chain (PubMed:25015739). This polyketide is probably transferred onto the atranone backbone by the polyketide transferase ATR5 (By similarity). Other predicted CAC products include 4 oxygenases (ATR2, ATR3, ATR4, and ATR14), 3 short-chain reductases (ATR7, ATR9, and ATR10), and a methyltransferase (ATR12) (PubMed:25015739). These may all be involved in the various steps of atranone biosynthesis, although their specific roles must await experimental determination (PubMed:25015739).
  Evidence for the pathway: curator inference (PMID:25015739)
Member: O-methyltransferase ATR12, gene ATR12, UniProt A0A084R1I1, EC 2.1.1.-
  Function: O-methyltransferase; part of the core atranone cluster (CAC) which products are predicted to catalyze most or all steps of mycotoxin atranone synthesis, starting from geranylgeranyl pyrophosphate (GGPP) (PubMed:25015739). The initial cyclization of GGPP to dolabellane is probably performed by the terpene cyclase ATR13 (PubMed:25015739). The Baeyer-Villiger oxidation near the end of the atranone synthesis, which converts atranones D and E to atranones F and G is predicted to be catalyzed by the monooxygenase ATR8 (PubMed:25015739). Of the CAC's other predicted gene products, the reducing PKS ATR6 might synthesize a polyketide chain (PubMed:25015739). This polyketide is probably transferred onto the atranone backbone by the polyketide transferase ATR5 (By similarity). Other predicted CAC products include 4 oxygenases (ATR2, ATR3, ATR4, and ATR14), 3 short-chain reductases (ATR7, ATR9, and ATR10), and a methyltransferase (ATR12) (PubMed:25015739). These may all be involved in the various steps of atranone biosynthesis, although their specific roles must await experimental determination (PubMed:25015739).
  Evidence for the pathway: curator inference (PMID:25015739)
Member: Terpene cyclase ATR13, gene ATR13, UniProt A0A084R1K7, EC 4.2.3.-
  Function: Terpene cyclase; part of the core atranone cluster (CAC) which products are predicted to catalyze most or all steps of mycotoxin atranone synthesis, starting from geranylgeranyl pyrophosphate (GGPP) (PubMed:25015739). The initial cyclization of GGPP to dolabellane is probably performed by the terpene cyclase ATR13 (PubMed:25015739). The Baeyer-Villiger oxidation near the end of the atranone synthesis, which converts atranones D and E to atranones F and G is predicted to be catalyzed by the monooxygenase ATR8 (PubMed:25015739). Of the CAC's other predicted gene products, the reducing PKS ATR6 might synthesize a polyketide chain (PubMed:25015739). This polyketide is probably transferred onto the atranone backbone by the polyketide transferase ATR5 (By similarity). Other predicted CAC products include 4 oxygenases (ATR2, ATR3, ATR4, and ATR14), 3 short-chain reductases (ATR7, ATR9, and ATR10), and a methyltransferase (ATR12) (PubMed:25015739). These may all be involved in the various steps of atranone biosynthesis, although their specific roles must await experimental determination (PubMed:25015739).
  Evidence for the pathway: curator inference (PMID:25015739)
Member: Cytochrome P450 monooxygenase ATR14, gene ATR14, UniProt A0A084R1J2, EC 1.-.-.-
  Cofactors: heme
  Function: Cytochrome P450 monooxygenase; part of the core atranone cluster (CAC) which products are predicted to catalyze most or all steps of mycotoxin atranone synthesis, starting from geranylgeranyl pyrophosphate (GGPP) (PubMed:25015739). The initial cyclization of GGPP to dolabellane is probably performed by the terpene cyclase ATR13 (PubMed:25015739). The Baeyer-Villiger oxidation near the end of the atranone synthesis, which converts atranones D and E to atranones F and G is predicted to be catalyzed by the monooxygenase ATR8 (PubMed:25015739). Of the CAC's other predicted gene products, the reducing PKS ATR6 might synthesize a polyketide chain (PubMed:25015739). This polyketide is probably transferred onto the atranone backbone by the polyketide transferase ATR5 (By similarity). Other predicted CAC products include 4 oxygenases (ATR2, ATR3, ATR4, and ATR14), 3 short-chain reductases (ATR7, ATR9, and ATR10), and a methyltransferase (ATR12) (PubMed:25015739). These may all be involved in the various steps of atranone biosynthesis, although their specific roles must await experimental determination (PubMed:25015739).
  Evidence for the pathway: curator inference (PMID:25015739)
Member: Cytochrome P450 monooxygenase ATR2, gene ATR2, UniProt A0A084R1M6, EC 1.-.-.-
  Cofactors: heme
  Function: Cytochrome P450 monooxygenase; part of the core atranone cluster (CAC) which products are predicted to catalyze most or all steps of mycotoxin atranone synthesis, starting from geranylgeranyl pyrophosphate (GGPP) (PubMed:25015739). The initial cyclization of GGPP to dolabellane is probably performed by the terpene cyclase ATR13 (PubMed:25015739). The Baeyer-Villiger oxidation near the end of the atranone synthesis, which converts atranones D and E to atranones F and G is predicted to be catalyzed by the monooxygenase ATR8 (PubMed:25015739). Of the CAC's other predicted gene products, the reducing PKS ATR6 might synthesize a polyketide chain (PubMed:25015739). This polyketide is probably transferred onto the atranone backbone by the polyketide transferase ATR5 (By similarity). Other predicted CAC products include 4 oxygenases (ATR2, ATR3, ATR4, and ATR14), 3 short-chain reductases (ATR7, ATR9, and ATR10), and a methyltransferase (ATR12) (PubMed:25015739). These may all be involved in the various steps of atranone biosynthesis, although their specific roles must await experimental determination (PubMed:25015739).
  Evidence for the pathway: curator inference (PMID:25015739)
Member: Cytochrome P450 monooxygenase ATR3, gene ATR3, UniProt A0A084R1J1, EC 1.-.-.-
  Cofactors: heme
  Location: Membrane; Single-pass membrane protein
  Function: Cytochrome P450 monooxygenase; part of the core atranone cluster (CAC) which products are predicted to catalyze most or all steps of mycotoxin atranone synthesis, starting from geranylgeranyl pyrophosphate (GGPP) (PubMed:25015739). The initial cyclization of GGPP to dolabellane is probably performed by the terpene cyclase ATR13 (PubMed:25015739). The Baeyer-Villiger oxidation near the end of the atranone synthesis, which converts atranones D and E to atranones F and G is predicted to be catalyzed by the monooxygenase ATR8 (PubMed:25015739). Of the CAC's other predicted gene products, the reducing PKS ATR6 might synthesize a polyketide chain (PubMed:25015739). This polyketide is probably transferred onto the atranone backbone by the polyketide transferase ATR5 (By similarity). Other predicted CAC products include 4 oxygenases (ATR2, ATR3, ATR4, and ATR14), 3 short-chain reductases (ATR7, ATR9, and ATR10), and a methyltransferase (ATR12) (PubMed:25015739). These may all be involved in the various steps of atranone biosynthesis, although their specific roles must await experimental determination (PubMed:25015739).
  Evidence for the pathway: curator inference (PMID:25015739)
Member: Cytochrome P450 monooxygenase ATR4, gene ATR4, UniProt A0A084R1M7, EC 1.-.-.-
  Cofactors: heme
  Location: Membrane; Single-pass membrane protein
  Function: Cytochrome P450 monooxygenase; part of the core atranone cluster (CAC) which products are predicted to catalyze most or all steps of mycotoxin atranone synthesis, starting from geranylgeranyl pyrophosphate (GGPP) (PubMed:25015739). The initial cyclization of GGPP to dolabellane is probably performed by the terpene cyclase ATR13 (PubMed:25015739). The Baeyer-Villiger oxidation near the end of the atranone synthesis, which converts atranones D and E to atranones F and G is predicted to be catalyzed by the monooxygenase ATR8 (PubMed:25015739). Of the CAC's other predicted gene products, the reducing PKS ATR6 might synthesize a polyketide chain (PubMed:25015739). This polyketide is probably transferred onto the atranone backbone by the polyketide transferase ATR5 (By similarity). Other predicted CAC products include 4 oxygenases (ATR2, ATR3, ATR4, and ATR14), 3 short-chain reductases (ATR7, ATR9, and ATR10), and a methyltransferase (ATR12) (PubMed:25015739). These may all be involved in the various steps of atranone biosynthesis, although their specific roles must await experimental determination (PubMed:25015739).
  Evidence for the pathway: curator inference (PMID:25015739)
Member: Polyketide transferase ATR5, gene ATR5, UniProt A0A084R1K6, EC 2.3.-.-
  Function: Polyketide transferase; part of the core atranone cluster (CAC) which products are predicted to catalyze most or all steps of atranone synthesis, starting from geranylgeranyl pyrophosphate (GGPP) (PubMed:25015739). The initial cyclization of GGPP to dolabellane is probably performed by the terpene cyclase ATR13 (PubMed:25015739). The Baeyer-Villiger oxidation near the end of the atranone synthesis, which converts atranones D and E to atranones F and G is predicted to be catalyzed by the monooxygenase ATR8 (PubMed:25015739). Of the CAC's other predicted gene products, the reducing PKS ATR6 might synthesize a polyketide chain (PubMed:25015739). This polyketide is probably transferred onto the atranone backbone by the polyketide transferase ATR5 (By similarity). Other predicted CAC products include 4 oxygenases (ATR2, ATR3, ATR4, and ATR14), 3 short-chain reductases (ATR7, ATR9, and ATR10), and a methyltransferase (ATR12) (PubMed:25015739). These may all be involved in the various steps of atranone biosynthesis, although their specific roles must await experimental determination (PubMed:25015739).
  Evidence for the pathway: curator inference (PMID:25015739)
Member: Highly reducing polyketide synthase ATR6, gene ATR6, UniProt A0A084R1H6, EC 2.3.1.-
  Function: Highly reducing polyketide synthase; part of the core atranone cluster (CAC) which products are predicted to catalyze most or all steps of mycotoxin atranone synthesis, starting from geranylgeranyl pyrophosphate (GGPP) (PubMed:25015739). The initial cyclization of GGPP to dolabellane is probably performed by the terpene cyclase ATR13 (PubMed:25015739). The Baeyer-Villiger oxidation near the end of the atranone synthesis, which converts atranones D and E to atranones F and G is predicted to be catalyzed by the monooxygenase ATR8 (PubMed:25015739). Of the CAC's other predicted gene products, the reducing PKS ATR6 might synthesize a polyketide chain (PubMed:25015739). This polyketide is probably transferred onto the atranone backbone by the polyketide transferase ATR5 (By similarity). Other predicted CAC products include 4 oxygenases (ATR2, ATR3, ATR4, and ATR14), 3 short-chain reductases (ATR7, ATR9, and ATR10), and a methyltransferase (ATR12) (PubMed:25015739). These may all be involved in the various steps of atranone biosynthesis, although their specific roles must await experimental determination (PubMed:25015739).
  Evidence for the pathway: curator inference (PMID:25015739)
Member: Short-chain dehydrogenase/reductase ATR7, gene ATR7, UniProt A0A084R1K1, EC 1.-.-.-
  Function: Short-chain dehydrogenase/reductase; part of the core atranone cluster (CAC) which products are predicted to catalyze most or all steps of mycotoxin atranone synthesis, starting from geranylgeranyl pyrophosphate (GGPP) (PubMed:25015739). The initial cyclization of GGPP to dolabellane is probably performed by the terpene cyclase ATR13 (PubMed:25015739). The Baeyer-Villiger oxidation near the end of the atranone synthesis, which converts atranones D and E to atranones F and G is predicted to be catalyzed by the monooxygenase ATR8 (PubMed:25015739). Of the CAC's other predicted gene products, the reducing PKS ATR6 might synthesize a polyketide chain (PubMed:25015739). This polyketide is probably transferred onto the atranone backbone by the polyketide transferase ATR5 (By similarity). Other predicted CAC products include 4 oxygenases (ATR2, ATR3, ATR4, and ATR14), 3 short-chain reductases (ATR7, ATR9, and ATR10), and a methyltransferase (ATR12) (PubMed:25015739). These may all be involved in the various steps of atranone biosynthesis, although their specific roles must await experimental determination (PubMed:25015739).
  Evidence for the pathway: curator inference (PMID:25015739)
Member: Baeyer-Villiger monooxygenase ATR8, gene ATR8, UniProt A0A084R1J7, EC 1.14.13.-
  Cofactors: FAD
  Function: Baeyer-Villiger monooxygenase; part of the core atranone cluster (CAC) which products are predicted to catalyze most or all steps of mycotoxin atranone synthesis, starting from geranylgeranyl pyrophosphate (GGPP) (PubMed:25015739). The initial cyclization of GGPP to dolabellane is probably performed by the terpene cyclase ATR13 (PubMed:25015739). The Baeyer-Villiger oxidation near the end of the atranone synthesis, which converts atranones D and E to atranones F and G is predicted to be catalyzed by the monooxygenase ATR8 (PubMed:25015739). Of the CAC's other predicted gene products, the reducing PKS ATR6 might synthesize a polyketide chain (PubMed:25015739). This polyketide is probably transferred onto the atranone backbone by the polyketide transferase ATR5 (By similarity). Other predicted CAC products include 4 oxygenases (ATR2, ATR3, ATR4, and ATR14), 3 short-chain reductases (ATR7, ATR9, and ATR10), and a methyltransferase (ATR12) (PubMed:25015739). These may all be involved in the various steps of atranone biosynthesis, although their specific roles must await experimental determination (PubMed:25015739).
  Evidence for the pathway: curator inference (PMID:25015739)
Member: Short-chain dehydrogenase/reductase ATR9, gene ATR9, UniProt A0A084R1K2, EC 1.-.-.-
  Function: Short-chain dehydrogenase/reductase; part of the core atranone cluster (CAC) which products are predicted to catalyze most or all steps of mycotoxin atranone synthesis, starting from geranylgeranyl pyrophosphate (GGPP) (PubMed:25015739). The initial cyclization of GGPP to dolabellane is probably performed by the terpene cyclase ATR13 (PubMed:25015739). The Baeyer-Villiger oxidation near the end of the atranone synthesis, which converts atranones D and E to atranones F and G is predicted to be catalyzed by the monooxygenase ATR8 (PubMed:25015739). Of the CAC's other predicted gene products, the reducing PKS ATR6 might synthesize a polyketide chain (PubMed:25015739). This polyketide is probably transferred onto the atranone backbone by the polyketide transferase ATR5 (By similarity). Other predicted CAC products include 4 oxygenases (ATR2, ATR3, ATR4, and ATR14), 3 short-chain reductases (ATR7, ATR9, and ATR10), and a methyltransferase (ATR12) (PubMed:25015739). These may all be involved in the various steps of atranone biosynthesis, although their specific roles must await experimental determination (PubMed:25015739).
  Evidence for the pathway: curator inference (PMID:25015739)

Pathway: Mycotoxin biosynthesis in Stachybotrys chlorohalonatus (strain IBT 40285).
